PR:000025962
Homo sapiens, iPTMnet

Substrates (phosphorylation sites) (1):
- TGFBR1 (transforming growth factor beta receptor 1): S165 (PRO); S187 (PRO); S189 (PRO); S191 (PRO); T185 (PRO); T186 (PRO); PMID 7774578, 8947046
